Tetrachlorodibenzodioxin (part 28 of 41)
Mus musculus, Comparative Toxicogenomics Database, MeSH D013749

- [Tetrachlorodibenzodioxin co-treated with Ethinyl Estradiol] results in increased expression of KIF20A mRNA (PMID 17942748)
- [Tetrachlorodibenzodioxin co-treated with Ethinyl Estradiol] results in increased expression of KIF21A mRNA (PMID 17942748)
- [Tetrachlorodibenzodioxin co-treated with Ethinyl Estradiol] results in increased expression of KIF23 mRNA (PMID 17942748)
- [Tetrachlorodibenzodioxin co-treated with Ethinyl Estradiol] results in increased expression of KIF2C mRNA (PMID 17942748)
- [Tetrachlorodibenzodioxin co-treated with Ethinyl Estradiol] results in increased expression of KIF4 mRNA (PMID 17942748)
- [Tetrachlorodibenzodioxin co-treated with Ethinyl Estradiol] results in increased expression of KIF5C mRNA (PMID 17942748)
- [Tetrachlorodibenzodioxin co-treated with Ethinyl Estradiol] results in increased expression of KIFC2 mRNA (PMID 17942748)
- [Tetrachlorodibenzodioxin co-treated with Ethinyl Estradiol] results in increased expression of KIFC3 mRNA (PMID 17942748)
- [Tetrachlorodibenzodioxin affects the methylation of KIT intron] which results in decreased expression of KIT mRNA (PMID 33017471, 33017471)
- KL protein inhibits the reaction [Tetrachlorodibenzodioxin promotes the reaction [lipopolysaccharide, E coli O55-B5 results in decreased expression of PDLIM2 protein]] (PMID 29885354)
- KL protein inhibits the reaction [Tetrachlorodibenzodioxin promotes the reaction [lipopolysaccharide, E coli O55-B5 results in increased expression of NLRP3 protein]] (PMID 29885354)
- KL protein inhibits the reaction [Tetrachlorodibenzodioxin promotes the reaction [lipopolysaccharide, E coli O55-B5 results in increased phosphorylation of RELA protein]] (PMID 29885354)
- Tetrachlorodibenzodioxin promotes the reaction [lipopolysaccharide, E coli O55-B5 results in decreased expression of KL protein] (PMID 29885354)
- [TIPARP gene mutant form results in increased susceptibility to Tetrachlorodibenzodioxin] which results in increased expression of KLB mRNA (PMID 25975270)
- [TIPARP gene mutant form results in increased susceptibility to Tetrachlorodibenzodioxin] which results in decreased expression of KLF10 mRNA (PMID 25975270)
- [Tetrachlorodibenzodioxin co-treated with Ethinyl Estradiol] results in increased expression of KLF2 mRNA (PMID 17942748)
- [Tetrachlorodibenzodioxin affects the methylation of KLF5 intron] which results in decreased expression of KLF5 mRNA (PMID 33017471, 33017471)
- [Tetrachlorodibenzodioxin affects the methylation of KLF6 intron] which results in increased expression of KLF6 mRNA (PMID 33017471, 33017471)
- [Tetrachlorodibenzodioxin co-treated with Ethinyl Estradiol] results in increased expression of KLF6 mRNA (PMID 17942748)
- [Tetrachlorodibenzodioxin co-treated with Ethinyl Estradiol] results in increased expression of KLF7 mRNA (PMID 17942748)
- [Tetrachlorodibenzodioxin co-treated with Ethinyl Estradiol] results in increased expression of KLHL11 mRNA (PMID 17942748)
- [TIPARP gene mutant form results in increased susceptibility to Tetrachlorodibenzodioxin] which results in decreased expression of KLHL2 mRNA (PMID 25975270)
- [Tetrachlorodibenzodioxin co-treated with Ethinyl Estradiol] results in increased expression of KLHL28 mRNA (PMID 17942748)
- [Tetrachlorodibenzodioxin co-treated with Ethinyl Estradiol] results in increased expression of KLHL29 mRNA (PMID 17942748)
- [Tetrachlorodibenzodioxin co-treated with Ethinyl Estradiol] results in decreased expression of KLK8 mRNA (PMID 17942748)
- [Tetrachlorodibenzodioxin co-treated with Ethinyl Estradiol] results in increased expression of KLK9 mRNA (PMID 17942748)
- [Tetrachlorodibenzodioxin co-treated with Ethinyl Estradiol] results in increased expression of KPNB1 mRNA (PMID 17942748)
- [Tetrachlorodibenzodioxin co-treated with Ethinyl Estradiol] results in increased expression of KPTN mRNA (PMID 17942748)
- [Tetrachlorodibenzodioxin co-treated with Ethinyl Estradiol] results in increased expression of KRAS mRNA (PMID 17942748)
- Tetrachlorodibenzodioxin promotes the reaction [Dimethylnitrosamine affects the localization of KRAS protein] (PMID 11884234)
- Tetrachlorodibenzodioxin promotes the reaction [Dimethylnitrosamine results in decreased expression of KRAS protein] (PMID 19555203)
- Tetrachlorodibenzodioxin results in increased expression of and affects the localization of KRAS protein (PMID 9525281)
- [Tetrachlorodibenzodioxin co-treated with Lipopolysaccharides] results in decreased methylation of KRR1 gene (PMID 21212295)
- [Tetrachlorodibenzodioxin co-treated with Ethinyl Estradiol] results in increased expression of KRT14 mRNA (PMID 17942748)
- [Tetrachlorodibenzodioxin co-treated with Ethinyl Estradiol] results in increased expression of KRT17 mRNA (PMID 17942748)
- [Tetrachlorodibenzodioxin co-treated with Ethinyl Estradiol] results in increased expression of KRT19 mRNA (PMID 17942748)
- [Tetrachlorodibenzodioxin co-treated with Ethinyl Estradiol] results in increased expression of KRT23 mRNA (PMID 17942748)
- [Tetrachlorodibenzodioxin co-treated with Ethinyl Estradiol] results in increased expression of KRT4 mRNA (PMID 17942748)
- [Tetrachlorodibenzodioxin co-treated with Ethinyl Estradiol] results in increased expression of KRT7 mRNA (PMID 17942748)
- [Tetrachlorodibenzodioxin co-treated with Ethinyl Estradiol] results in increased expression of KRT8 mRNA (PMID 17942748)
- [Tetrachlorodibenzodioxin co-treated with Ethinyl Estradiol] results in increased expression of KRTCAP2 mRNA (PMID 17942748)
- [Tetrachlorodibenzodioxin co-treated with Ethinyl Estradiol] results in increased expression of KRTCAP3 mRNA (PMID 17942748)
- [Tetrachlorodibenzodioxin co-treated with Ethinyl Estradiol] results in increased expression of KTN1 mRNA (PMID 17942748)
- [Tetrachlorodibenzodioxin co-treated with Ethinyl Estradiol] results in increased expression of KYAT1 mRNA (PMID 17942748)
- [Tetrachlorodibenzodioxin co-treated with Ethinyl Estradiol] results in increased expression of L3MBTL2 mRNA (PMID 17942748)
- [Tetrachlorodibenzodioxin co-treated with Ethinyl Estradiol] results in increased expression of LAD1 mRNA (PMID 17942748)
- [Tetrachlorodibenzodioxin affects the methylation of LAMA1 intron] which results in decreased expression of LAMA1 mRNA (PMID 33017471, 33017471)
- [Tetrachlorodibenzodioxin co-treated with Ethinyl Estradiol] results in increased expression of LAMA5 mRNA (PMID 17942748)
- [Tetrachlorodibenzodioxin co-treated with Ethinyl Estradiol] results in increased expression of LAMB2 mRNA (PMID 17942748)
- [Tetrachlorodibenzodioxin co-treated with Ethinyl Estradiol] results in increased expression of LAMC2 mRNA (PMID 17942748)
- [Tetrachlorodibenzodioxin co-treated with Ethinyl Estradiol] results in increased expression of LANCL1 mRNA (PMID 17942748)
- [Tetrachlorodibenzodioxin co-treated with Ethinyl Estradiol] results in increased expression of LASP1 mRNA (PMID 17942748)
- [TIPARP gene mutant form results in increased susceptibility to Tetrachlorodibenzodioxin] which results in decreased expression of LASS6 mRNA (PMID 25975270)
- [Tetrachlorodibenzodioxin co-treated with Ethinyl Estradiol] results in increased expression of LAT mRNA (PMID 17942748)
- [Tetrachlorodibenzodioxin co-treated with Ethinyl Estradiol] results in increased expression of LBR mRNA (PMID 17942748)
- [Tetrachlorodibenzodioxin co-treated with Ethinyl Estradiol] results in increased expression of LCE1A2 mRNA (PMID 17942748)
- [Tetrachlorodibenzodioxin co-treated with Ethinyl Estradiol] results in increased expression of LCE1D mRNA (PMID 17942748)
- [Tetrachlorodibenzodioxin co-treated with Ethinyl Estradiol] results in increased expression of LCN2 mRNA (PMID 17942748)
- Tetrachlorodibenzodioxin inhibits the reaction [Estradiol results in increased expression of LCN2 mRNA] (PMID 24052564)
- [TIPARP gene mutant form results in increased susceptibility to Tetrachlorodibenzodioxin] which results in decreased expression of LCN2 mRNA (PMID 25975270)
- [Tetrachlorodibenzodioxin co-treated with Ethinyl Estradiol] results in increased expression of LDB1 mRNA (PMID 17942748)
- [TIPARP gene mutant form results in increased susceptibility to Tetrachlorodibenzodioxin] which results in increased expression of LDB1 mRNA (PMID 25975270)
- [Tetrachlorodibenzodioxin co-treated with Ethinyl Estradiol] results in increased expression of LDHA mRNA (PMID 17942748)
- [Tetrachlorodibenzodioxin affects the methylation of LDLR intron] which results in decreased expression of LDLR mRNA (PMID 33017471, 33017471)
- [TIPARP gene mutant form results in increased susceptibility to Tetrachlorodibenzodioxin] which results in increased expression of LDLR mRNA (PMID 25975270)
- [Tetrachlorodibenzodioxin co-treated with 2,4,5,2',4',5'-hexachlorobiphenyl co-treated with Diethylhexyl Phthalate co-treated with bisphenol A] results in increased expression of LDLRAD3 mRNA (PMID 28433925)
- [TIPARP gene mutant form results in increased susceptibility to Tetrachlorodibenzodioxin] which results in increased expression of LDOC1 mRNA (PMID 25975270)
- [Tetrachlorodibenzodioxin co-treated with Ethinyl Estradiol] results in increased expression of LEF1 mRNA (PMID 17942748)
- [Tetrachlorodibenzodioxin co-treated with Ethinyl Estradiol] results in increased expression of LENG1 mRNA (PMID 17942748)
- [TIPARP gene mutant form results in increased susceptibility to Tetrachlorodibenzodioxin] which results in decreased expression of LENG9 mRNA (PMID 25975270)
- Arachidonic Acid promotes the reaction [Tetrachlorodibenzodioxin results in decreased expression of LEP mRNA] (PMID 19063610)
- arachidonyltrifluoromethane inhibits the reaction [Tetrachlorodibenzodioxin results in decreased expression of LEP mRNA] (PMID 19063610)
- [Dietary Fats affects the susceptibility to Tetrachlorodibenzodioxin] which results in decreased expression of LEP protein (PMID 28774668)
- [Tetrachlorodibenzodioxin co-treated with 2,4,5,2',4',5'-hexachlorobiphenyl co-treated with Diethylhexyl Phthalate co-treated with bisphenol A] results in decreased expression of LEP mRNA (PMID 32784060)
- [Tetrachlorodibenzodioxin co-treated with 2,4,5,2',4',5'-hexachlorobiphenyl co-treated with Diethylhexyl Phthalate co-treated with bisphenol A] results in decreased expression of LEP protein (PMID 32784060)
- [Tetrachlorodibenzodioxin co-treated with 2,4,5,2',4',5'-hexachlorobiphenyl co-treated with Diethylhexyl Phthalate co-treated with bisphenol A] results in increased secretion of LEP protein (PMID 29175711)
- [Tetrachlorodibenzodioxin co-treated with Ethinyl Estradiol] results in increased expression of LEPR mRNA (PMID 17942748)
- [Tetrachlorodibenzodioxin co-treated with Ethinyl Estradiol] results in increased expression of LETM1 mRNA (PMID 17942748)
- [Tetrachlorodibenzodioxin co-treated with Ethinyl Estradiol] results in increased expression of LGALS1 mRNA (PMID 17942748)
- [TIPARP gene mutant form results in increased susceptibility to Tetrachlorodibenzodioxin] which results in increased expression of LGALS4 mRNA (PMID 25975270)
- [Tetrachlorodibenzodioxin co-treated with Ethinyl Estradiol] results in increased expression of LHFPL2 mRNA (PMID 17942748)
- [Tetrachlorodibenzodioxin co-treated with Ethinyl Estradiol] results in increased expression of LIAS mRNA (PMID 17942748)
- [Tetrachlorodibenzodioxin co-treated with Estradiol] results in decreased expression of LIF mRNA (PMID 18691609)
- [Tetrachlorodibenzodioxin co-treated with Ethinyl Estradiol] results in increased expression of LIFR mRNA (PMID 17942748)
- [Tetrachlorodibenzodioxin co-treated with Ethinyl Estradiol] results in increased expression of LIG1 mRNA (PMID 17942748)
- [Tetrachlorodibenzodioxin co-treated with Ethinyl Estradiol] results in increased expression of LIG3 mRNA (PMID 17942748)
- [TIPARP gene mutant form results in increased susceptibility to Tetrachlorodibenzodioxin] which results in decreased expression of LIG4 mRNA (PMID 25975270)
- [Tetrachlorodibenzodioxin co-treated with Ethinyl Estradiol] results in increased expression of LIMK1 mRNA (PMID 17942748)
- [TIPARP gene mutant form results in increased susceptibility to Tetrachlorodibenzodioxin] which results in decreased expression of LIN52 mRNA (PMID 25975270)
- [Tetrachlorodibenzodioxin co-treated with Ethinyl Estradiol] results in increased expression of LIN7B mRNA (PMID 17942748)
- [Tetrachlorodibenzodioxin co-treated with Lipopolysaccharides] results in decreased methylation of LINGO2 gene (PMID 21212295)
- [Tetrachlorodibenzodioxin co-treated with 2,4,5,2',4',5'-hexachlorobiphenyl co-treated with Diethylhexyl Phthalate co-treated with bisphenol A] results in decreased expression of LIPA mRNA (PMID 28433925)
- [Tetrachlorodibenzodioxin co-treated with 2,4,5,2',4',5'-hexachlorobiphenyl co-treated with Diethylhexyl Phthalate co-treated with bisphenol A] results in decreased expression of LIPC mRNA (PMID 28433925)
- [Tetrachlorodibenzodioxin co-treated with Lipopolysaccharides] results in decreased methylation of LIPC gene (PMID 21212295)
- [bisphenol A co-treated with Diethylhexyl Phthalate co-treated with Tetrachlorodibenzodioxin co-treated with 2,4,5,2',4',5'-hexachlorobiphenyl] results in increased expression of LIPE mRNA (PMID 30722647)
- [Dietary Fats co-treated with Dietary Sucrose] promotes the reaction [[bisphenol A co-treated with Diethylhexyl Phthalate co-treated with Tetrachlorodibenzodioxin co-treated with 2,4,5,2',4',5'-hexachlorobiphenyl] results in increased expression of LIPE mRNA] (PMID 30722647)
- [Tetrachlorodibenzodioxin co-treated with Ethinyl Estradiol] results in increased expression of LITAF mRNA (PMID 17942748)
- [Tetrachlorodibenzodioxin co-treated with Ethinyl Estradiol] results in increased expression of LIX1 mRNA (PMID 17942748)
- [Tetrachlorodibenzodioxin co-treated with Ethinyl Estradiol] results in increased expression of LMAN1L mRNA (PMID 17942748)
- [Tetrachlorodibenzodioxin co-treated with Ethinyl Estradiol] results in increased expression of LMAN2 mRNA (PMID 17942748)
- [Tetrachlorodibenzodioxin co-treated with Ethinyl Estradiol] results in increased expression of LMCD1 mRNA (PMID 17942748)
- [Tetrachlorodibenzodioxin co-treated with Ethinyl Estradiol] results in increased expression of LMLN mRNA (PMID 17942748)
- [Tetrachlorodibenzodioxin co-treated with Ethinyl Estradiol] results in increased expression of LMNA mRNA (PMID 17942748)
- [Tetrachlorodibenzodioxin co-treated with Ethinyl Estradiol] results in increased expression of LMNB2 mRNA (PMID 17942748)
- [Tetrachlorodibenzodioxin co-treated with Ethinyl Estradiol] results in increased expression of LMO4 mRNA (PMID 17942748)
- [Tetrachlorodibenzodioxin co-treated with Ethinyl Estradiol] results in increased expression of LMOD1 mRNA (PMID 17942748)
- [Tetrachlorodibenzodioxin co-treated with Ethinyl Estradiol] results in increased expression of LNK mRNA (PMID 17942748)
- [TIPARP gene mutant form results in increased susceptibility to Tetrachlorodibenzodioxin] which results in increased expression of LNX2 mRNA (PMID 25975270)
- [Tetrachlorodibenzodioxin co-treated with Ethinyl Estradiol] results in increased expression of LONP1 mRNA (PMID 17942748)
- [Tetrachlorodibenzodioxin co-treated with Ethinyl Estradiol] results in decreased expression of LOX mRNA (PMID 17942748)
- [Tetrachlorodibenzodioxin co-treated with Ethinyl Estradiol] results in increased expression of LOXL1 mRNA (PMID 17942748)
- [Tetrachlorodibenzodioxin co-treated with Ethinyl Estradiol] results in increased expression of LOXL3 mRNA (PMID 17942748)
- [TIPARP gene mutant form results in increased susceptibility to Tetrachlorodibenzodioxin] which results in increased expression of LPAR6 mRNA (PMID 25975270)
- [TIPARP gene mutant form results in increased susceptibility to Tetrachlorodibenzodioxin] which results in increased expression of LPCAT3 mRNA (PMID 25975270)
- [Tetrachlorodibenzodioxin co-treated with 2,4,5,2',4',5'-hexachlorobiphenyl co-treated with Diethylhexyl Phthalate co-treated with bisphenol A] results in increased expression of LPGAT1 mRNA (PMID 28433925)
- [Tetrachlorodibenzodioxin co-treated with Ethinyl Estradiol] results in increased expression of LPGAT1 mRNA (PMID 17942748)
- [Tetrachlorodibenzodioxin co-treated with 2,4,5,2',4',5'-hexachlorobiphenyl co-treated with Diethylhexyl Phthalate co-treated with bisphenol A] results in increased expression of LPIN1 mRNA (PMID 28433925)
- [TIPARP gene mutant form results in increased susceptibility to Tetrachlorodibenzodioxin] which results in decreased expression of LPIN1 mRNA (PMID 25975270)
- [Tetrachlorodibenzodioxin co-treated with 2,4,5,2',4',5'-hexachlorobiphenyl co-treated with Diethylhexyl Phthalate co-treated with bisphenol A] results in increased expression of LPIN2 mRNA (PMID 28433925)
- [TIPARP gene mutant form results in increased susceptibility to Tetrachlorodibenzodioxin] which results in increased expression of LPIN2 mRNA (PMID 25975270)
- [Tetrachlorodibenzodioxin co-treated with 2,4,5,2',4',5'-hexachlorobiphenyl co-treated with Diethylhexyl Phthalate co-treated with bisphenol A] results in decreased expression of LPIN3 mRNA (PMID 28433925)
- Dexamethasone inhibits the reaction [Tetrachlorodibenzodioxin results in decreased activity of LPL protein] (PMID 9414485)
- [Dietary Sucrose co-treated with Dietary Fats co-treated with bisphenol A co-treated with Diethylhexyl Phthalate co-treated with Tetrachlorodibenzodioxin co-treated with 2,4,5,2',4',5'-hexachlorobiphenyl] results in increased expression of LPL mRNA (PMID 30722647)
- [Tetrachlorodibenzodioxin co-treated with Ethinyl Estradiol] results in increased expression of LPL mRNA (PMID 17942748)
- [TIPARP gene mutant form results in increased susceptibility to Tetrachlorodibenzodioxin] which results in increased expression of LPL mRNA (PMID 25975270)
- [Tetrachlorodibenzodioxin co-treated with Ethinyl Estradiol] results in increased expression of LPP mRNA (PMID 17942748)
- [Tetrachlorodibenzodioxin co-treated with Ethinyl Estradiol] results in increased expression of LPXN mRNA (PMID 17942748)
- Tetrachlorodibenzodioxin inhibits the reaction [Vitamin A results in increased expression of LRAT mRNA] (PMID 16292751)
- [TIPARP gene mutant form results in increased susceptibility to Tetrachlorodibenzodioxin] which results in increased expression of LRAT mRNA (PMID 25975270)
- [Vitamin A co-treated with Tetrachlorodibenzodioxin] results in increased expression of LRAT mRNA (PMID 16292751)
- [Tetrachlorodibenzodioxin co-treated with Ethinyl Estradiol] results in increased expression of LRCH4 mRNA (PMID 17942748)
- [Tetrachlorodibenzodioxin co-treated with Ethinyl Estradiol] results in increased expression of LRG1 mRNA (PMID 17942748)
- LRIG1 results in increased susceptibility to Tetrachlorodibenzodioxin (PMID 28973660)
- [Tetrachlorodibenzodioxin co-treated with Ethinyl Estradiol] results in increased expression of LRIG1 mRNA (PMID 17942748)
- [Tetrachlorodibenzodioxin co-treated with Ethinyl Estradiol] results in increased expression of LRP1B mRNA (PMID 17942748)
- [Tetrachlorodibenzodioxin co-treated with 2,4,5,2',4',5'-hexachlorobiphenyl co-treated with Diethylhexyl Phthalate co-treated with bisphenol A] results in increased expression of LRP4 mRNA (PMID 28433925)
- [TIPARP gene mutant form results in increased susceptibility to Tetrachlorodibenzodioxin] which results in increased expression of LRP4 mRNA (PMID 25975270)
- [Tetrachlorodibenzodioxin co-treated with Ethinyl Estradiol] results in increased expression of LRPPRC mRNA (PMID 17942748)
- [Tetrachlorodibenzodioxin affects the methylation of LRRC2 intron] which results in decreased expression of LRRC2 mRNA (PMID 33017471, 33017471)
- [Tetrachlorodibenzodioxin co-treated with Decitabine] results in increased expression of LRRC2 mRNA (PMID 15251184)
- [Tetrachlorodibenzodioxin co-treated with Ethinyl Estradiol] results in increased expression of LRRC27 mRNA (PMID 17942748)
- [TIPARP gene mutant form results in increased susceptibility to Tetrachlorodibenzodioxin] which results in increased expression of LRRC8D mRNA (PMID 25975270)
- [Tetrachlorodibenzodioxin co-treated with Ethinyl Estradiol] results in increased expression of LRRFIP1 mRNA (PMID 17942748)
- [Tetrachlorodibenzodioxin co-treated with Ethinyl Estradiol] results in increased expression of LRRFIP2 mRNA (PMID 17942748)
- [TIPARP gene mutant form results in increased susceptibility to Tetrachlorodibenzodioxin] which results in increased expression of LRTM1 mRNA (PMID 25975270)
- [Tetrachlorodibenzodioxin co-treated with Ethinyl Estradiol] results in increased expression of LSM10 mRNA (PMID 17942748)
- [Tetrachlorodibenzodioxin co-treated with Ethinyl Estradiol] results in increased expression of LSM4 mRNA (PMID 17942748)
- [Tetrachlorodibenzodioxin co-treated with 2,4,5,2',4',5'-hexachlorobiphenyl co-treated with Diethylhexyl Phthalate co-treated with bisphenol A] results in decreased expression of LSS mRNA (PMID 28433925)
- [Tetrachlorodibenzodioxin co-treated with Ethinyl Estradiol] results in increased expression of LTB mRNA (PMID 17942748)
- LTB4R1 mRNA promotes the reaction [Tetrachlorodibenzodioxin results in increased expression of PTGS2 mRNA] (PMID 28487374)
- LTB4R1 mRNA promotes the reaction [Tetrachlorodibenzodioxin results in increased expression of TNF mRNA] (PMID 28487374)
- [Tetrachlorodibenzodioxin co-treated with Ethinyl Estradiol] results in increased expression of LTBP4 mRNA (PMID 17942748)
- [Tetrachlorodibenzodioxin co-treated with Ethinyl Estradiol] results in increased expression of LTF mRNA (PMID 17942748)
- Tetrachlorodibenzodioxin inhibits the reaction [Estradiol results in increased expression of LTF mRNA] (PMID 11006360, 24052564)
- [Tetrachlorodibenzodioxin co-treated with Ethinyl Estradiol] results in increased expression of LTO1 mRNA (PMID 17942748)
- [Tetrachlorodibenzodioxin co-treated with Ethinyl Estradiol] results in increased expression of LUM mRNA (PMID 17942748)
- [Tetrachlorodibenzodioxin co-treated with Ethinyl Estradiol] results in increased expression of LXN mRNA (PMID 17942748)
- [Tetrachlorodibenzodioxin co-treated with Ethinyl Estradiol] results in increased expression of LY6A mRNA (PMID 17942748)
- [Tetrachlorodibenzodioxin co-treated with Ethinyl Estradiol] results in increased expression of LY6E mRNA (PMID 17942748)
- [Tetrachlorodibenzodioxin co-treated with Ethinyl Estradiol] results in increased expression of LY6G6C mRNA (PMID 17942748)
- [Tetrachlorodibenzodioxin affects the methylation of LY6G6D intron] which results in decreased expression of LY6G6D mRNA (PMID 33017471, 33017471)
- [Tetrachlorodibenzodioxin co-treated with Ethinyl Estradiol] results in increased expression of LYAR mRNA (PMID 17942748)
- [Tetrachlorodibenzodioxin co-treated with Ethinyl Estradiol] results in increased expression of LYNX1 mRNA (PMID 17942748)
- [Tetrachlorodibenzodioxin co-treated with Ethinyl Estradiol] results in increased expression of LYPD1 mRNA (PMID 17942748)
- [Tetrachlorodibenzodioxin co-treated with Ethinyl Estradiol] results in increased expression of LYPLA2 mRNA (PMID 17942748)
- [Tetrachlorodibenzodioxin co-treated with Ethinyl Estradiol] results in increased expression of LYPLAL1 mRNA (PMID 17942748)
- [Tetrachlorodibenzodioxin co-treated with Ethinyl Estradiol] results in decreased expression of LYZ2 mRNA (PMID 17942748)
- [Tetrachlorodibenzodioxin co-treated with Ethinyl Estradiol] results in increased expression of LYZL1 mRNA (PMID 17942748)
- [Tetrachlorodibenzodioxin co-treated with Ethinyl Estradiol] results in increased expression of LYZL4 mRNA (PMID 17942748)
- [Tetrachlorodibenzodioxin co-treated with Ethinyl Estradiol] results in increased expression of LZIC mRNA (PMID 17942748)
- [Tetrachlorodibenzodioxin co-treated with Ethinyl Estradiol] results in increased expression of LZTR1 mRNA (PMID 17942748)
- [Tetrachlorodibenzodioxin co-treated with Ethinyl Estradiol] results in increased expression of LZTS2 mRNA (PMID 17942748)
- [Tetrachlorodibenzodioxin co-treated with Ethinyl Estradiol] results in increased expression of M6PR mRNA (PMID 17942748)
- [Tetrachlorodibenzodioxin co-treated with Ethinyl Estradiol] results in increased expression of MACF1 mRNA (PMID 17942748)
- [Tetrachlorodibenzodioxin co-treated with Ethinyl Estradiol] results in decreased expression of MACROH2A1 mRNA (PMID 17942748)
- [Tetrachlorodibenzodioxin co-treated with Ethinyl Estradiol] results in increased expression of MAD1L1 mRNA (PMID 17942748)
- [TIPARP gene mutant form results in increased susceptibility to Tetrachlorodibenzodioxin] which results in decreased expression of MAD1L1 mRNA (PMID 25975270)
- [TIPARP gene mutant form results in increased susceptibility to Tetrachlorodibenzodioxin] which results in decreased expression of MAD2L1BP mRNA (PMID 25975270)
- [Tetrachlorodibenzodioxin co-treated with Ethinyl Estradiol] results in increased expression of MAD2L2 mRNA (PMID 17942748)
- [Tetrachlorodibenzodioxin co-treated with Ethinyl Estradiol] results in increased expression of MAEA mRNA (PMID 17942748)
- [Tetrachlorodibenzodioxin co-treated with Estradiol] results in decreased expression of MAFF mRNA (PMID 18691609)
- [TIPARP gene mutant form results in increased susceptibility to Tetrachlorodibenzodioxin] which results in increased expression of MAFF mRNA (PMID 25975270)
- [Tetrachlorodibenzodioxin co-treated with Ethinyl Estradiol] results in increased expression of MAFG mRNA (PMID 17942748)
- [Tetrachlorodibenzodioxin co-treated with Ethinyl Estradiol] results in increased expression of MAG mRNA (PMID 17942748)
- [Tetrachlorodibenzodioxin co-treated with Ethinyl Estradiol] results in increased expression of MAGED1 mRNA (PMID 17942748)
- [Tetrachlorodibenzodioxin co-treated with Ethinyl Estradiol] results in increased expression of MAGOH mRNA (PMID 17942748)
- [Tetrachlorodibenzodioxin co-treated with Ethinyl Estradiol] results in increased expression of MAK mRNA (PMID 17942748)
- [Tetrachlorodibenzodioxin co-treated with Ethinyl Estradiol] results in increased expression of MAN1A2 mRNA (PMID 17942748)
- [TIPARP gene mutant form results in increased susceptibility to Tetrachlorodibenzodioxin] which results in decreased expression of MAN2A1 mRNA (PMID 25975270)
- [TIPARP gene mutant form results in increased susceptibility to Tetrachlorodibenzodioxin] which results in increased expression of MANBA mRNA (PMID 25975270)
- [Tetrachlorodibenzodioxin co-treated with Ethinyl Estradiol] results in increased expression of MANBAL mRNA (PMID 17942748)
- Fulvestrant inhibits the reaction [Tetrachlorodibenzodioxin results in increased expression of MANF mRNA] (PMID 16467188)
- [Tetrachlorodibenzodioxin co-treated with Ethinyl Estradiol] results in increased expression of MANF mRNA (PMID 17942748)
- [Tetrachlorodibenzodioxin co-treated with Ethinyl Estradiol] results in increased expression of MAOB mRNA (PMID 17942748)
- [Tetrachlorodibenzodioxin co-treated with Ethinyl Estradiol] results in increased expression of MAP1LC3A mRNA (PMID 17942748)
- [Tetrachlorodibenzodioxin co-treated with Ethinyl Estradiol] results in decreased expression of MAP1LC3B mRNA (PMID 17942748)
- Tetrachlorodibenzodioxin results in decreased lipidation of and results in decreased localization of MAP1LC3B protein (PMID 39401686)
- Tetrachlorodibenzodioxin inhibits the reaction [Tretinoin results in increased expression of MAP2 mRNA] (PMID 34627992)
- MAP2K1 protein promotes the reaction [Tetrachlorodibenzodioxin results in decreased expression of PPARG protein] (PMID 12758056)
- [Tetrachlorodibenzodioxin co-treated with Ethinyl Estradiol] results in increased expression of MAP2K2 mRNA (PMID 17942748)
- [Tetrachlorodibenzodioxin co-treated with Ethinyl Estradiol] results in increased expression of MAP2K7 mRNA (PMID 17942748)
- [Tetrachlorodibenzodioxin co-treated with Ethinyl Estradiol] results in increased expression of MAP3K10 mRNA (PMID 17942748)
- [Tetrachlorodibenzodioxin co-treated with Lipopolysaccharides] results in increased methylation of MAP3K11 gene (PMID 21212295)
- [TIPARP gene mutant form results in increased susceptibility to Tetrachlorodibenzodioxin] which results in decreased expression of MAP3K5 mRNA (PMID 25975270)
- [TIPARP gene mutant form results in increased susceptibility to Tetrachlorodibenzodioxin] which results in decreased expression of MAP3K6 mRNA (PMID 25975270)
- [Tetrachlorodibenzodioxin co-treated with Ethinyl Estradiol] results in increased expression of MAP3K8 mRNA (PMID 17942748)
- [Tetrachlorodibenzodioxin co-treated with Ethinyl Estradiol] results in increased expression of MAP4 mRNA (PMID 17942748)
- [Tetrachlorodibenzodioxin co-treated with Ethinyl Estradiol] results in increased expression of MAP4K1 mRNA (PMID 17942748)
- 2-(2-amino-3-methoxyphenyl)-4H-1-benzopyran-4-one inhibits the reaction [Tetrachlorodibenzodioxin results in increased phosphorylation of and results in increased activity of MAPK1 protein] (PMID 19782052)
- 2-methyl-2H-pyrazole-3-carboxylic acid (2-methyl-4-o-tolylazophenyl)amide inhibits the reaction [Tetrachlorodibenzodioxin results in increased phosphorylation of MAPK1 protein] (PMID 25194622)
- 3'-methoxy-4'-nitroflavone inhibits the reaction [Tetrachlorodibenzodioxin results in increased phosphorylation of and results in increased activity of MAPK1 protein] (PMID 19782052)
- Calcium deficiency inhibits the reaction [Tetrachlorodibenzodioxin results in increased phosphorylation of and results in increased activity of MAPK1 protein] (PMID 19782052)
